Target: SIGLECL1
Organism: Homo sapiens
Identifier: Q8N7X8
Protein name: SIGLEC family-like protein 1

Regulation collected from pathway and interaction resources:
1. Binding partners, no direction known: TTMP [HINT, HuRI, IntAct; PMID 33961781, 32296183]

Intercellular roles and location: adhesion, cell adhesion, cell surface, extracellular, plasma membrane transmembrane, receptor, transmembrane, transmembrane predicted